Possible Homo sapiens genes, matched automatically to the figure's text: CXCR2, SYK, CXCL1, ICAM1
Possible Mus musculus genes, matched automatically to the figure's text: Cxcr2, Syk, Cxcl1

Caption: E-selectin binding to PSGL-1 leads, through Syk (arrows), to partial LFA-1 (open curved arrow) activation that supports rolling on ICAM-1 (shown as dimer). CXCR2 engagement by CXCL1 leads, through Gai, to full LFA-1 activation, resulting in arrest on ICAM-1 (filled curved arrow). Straight arrows indicate signaling pathway, but interactions may be indirect. LFA-1 conformations from Takagi et al ().
Paper: Syk signaling is necessary for E-selectin-induced LFA-1-ICAM-1 association and rolling but not arrest. Alexander Zarbock, et al. Immunity. ;26(6):773-783. PMC2600878, F6
Pathway figure: Syk signaling is necessary for E-selectin-induced LFA-1-ICAM-1 association and rolling but not arrest
